# alkaline ceramidase
KEGG ortholog K01441
Symbol: ACER1_2, ASAH3
EC: 3.5.1.23

## Reactions catalysed
* N-Acylsphingosine + H2O <=> Fatty acid + Sphingosine (R01494)

## Pathways
* Sphingolipid metabolism (map00600)
* Metabolic pathways (map01100)
* Sphingolipid signaling pathway (map04071)

## Modules
* Sphingosine biosynthesis (M00099)

## Functional classification
* Enzymes > 3. Hydrolases > 3.5  Acting on carbon-nitrogen bonds, other than peptide bonds > 3.5.1  In linear amides > 3.5.1.23  ceramidase

## Genes in model organisms
* Homo sapiens (human): ACER1, ACER2
* Mus musculus (house mouse): Acer1, Acer2
* Drosophila melanogaster (fruit fly): bwa
* Caenorhabditis elegans (nematode): W02F12.2
* Rattus norvegicus (rat): Acer1, Acer2
* Danio rerio (zebrafish): acer2, acer1

## Cross-references
* GO: 0017040

## References
* Mao C et al. Cloning and characterization of a mouse endoplasmic reticulum alkaline ceramidase: an enzyme that preferentially regulates metabolism of very long chain ceramides. J Biol Chem 278:31184-91 (2003) doi:10.1074/jbc.M303875200
